Lactoylglutathione lyase (gloA, b1651, UniProt P0AC81); also called Aldoketomutase, Glyoxalase I, Glx I, Ketone-aldehyde mutase, Methylglyoxalase, S-D-lactoylglutathione methylglyoxal lyase

Organism: Escherichia coli K-12 MG1655
EC: 4.4.1.5
General function: Involved in lactoylglutathione lyase activity
Specific function: Catalyzes the conversion of hemimercaptal, formed from methylglyoxal and glutathione, to S-lactoylglutathione

Metabolites
Glutathione; Pyruvaldehyde; S-Lactoylglutathione

Gene Ontology
Function: binding; carbon-sulfur lyase activity; catalytic activity; cation binding; ion binding; lactoylglutathione lyase activity; lyase activity; metal ion binding

References
PMID 9278503, PMID 9628737, PMID 9047352, PMID 16738553, PMID 10913283